One subsystem of iY75_1357, a genome-scale metabolic model of Escherichia coli str. K-12 substr. W3110: 1 reaction and 5 genes.

1. Salmochelin S4 Fe III transport via ton system extracellular
   H+ [periplasm] + Salmochelin-S4-Fe-III [extracellular space] => H+ [cytosol] + Salmochelin-S4-Fe-III [periplasm]
   Genes: (Y7U_RS03035 or Y7U_RS11265) and (Y7U_RS06550 and Y7U_RS15585 and Y7U_RS15590)

Subsystem: Transport Outer Membrane